Pentose and glucuronate interconversions in Rhodotorula toruloides
Subsystem of rhto, a genome-scale metabolic model of Rhodotorula toruloides. It holds 16 reactions and 14 genes.

reaction | equation | compartment | EC | gene rule | PMID
r_0164: alcohol dehydrogenase (glycerol, NADP) | D-glyceraldehyde + H+ + NADPH → glycerol + NADP(+) | cytoplasm | 1.1.1.-, 1.1.1.21 | RHTO_00641 or RHTO_03963 or RHTO_06555 | -
r_0168: aldehyde dehydrogenase (2-methylbutanol, NADP) | 2-methylbutanal + H+ + NADPH → 2-methylbutanol + NADP(+) | cytoplasm | 1.1.1.-, 1.1.1.2 | RHTO_00641 or RHTO_01922 or RHTO_01930 or RHTO_03963 or RHTO_06555 or RHTO_07249 or RHTO_07889 | -
r_0171: aldehyde dehydrogenase (2-phenylethanol, NADP) | H+ + NADPH + phenylacetaldehyde → 2-phenylethanol + NADP(+) | cytoplasm | 1.1.1.2 | RHTO_01922 or RHTO_01930 or RHTO_07249 or RHTO_07889 | -
r_0181: aldehyde dehydrogenase (isoamyl alcohol, NADP) | 3-methylbutanal + H+ + NADPH → isoamylol + NADP(+) | cytoplasm | 1.1.1.2 | RHTO_01922 or RHTO_01930 or RHTO_07249 or RHTO_07889 | -
r_0184: aldehyde dehydrogenase (isobutyl alcohol, NADP) | H+ + isobutyraldehyde + NADPH → isobutanol + NADP(+) | cytoplasm | 1.1.1.2 | RHTO_01922 or RHTO_01930 or RHTO_07249 or RHTO_07889 | -
r_0205: arabinose reductase | H+ + L-arabinose + NADPH → L-arabinitol + NADP(+) | cytoplasm | 1.1.1.-, 1.1.1.21 | RHTO_00641 or RHTO_03963 | -
r_0323: D-sorbitol dehydrogenase (D-fructose producing) | D-glucitol + NAD → D-fructose + H+ + NADH | cytoplasm | 1.1.1.14 | RHTO_01629 or RHTO_01970 | -
r_0365: endopolygalacturonase | H2O + pectin → D-galacturonate | extracellular | 3.2.1.15 | RHTO_03419 | -
r_0688: L-lactaldehyde:NADP+ 1-oxidoreductase | H+ + methylglyoxal + NADPH → (S)-lactaldehyde + NADP(+) | cytoplasm | 1.1.1.-, 1.1.1.21, 1.1.1.265, 1.1.1.283 | RHTO_00641 or RHTO_03406 or RHTO_03963 | -
r_0691: L-sorbitol dehydrogenase (L-sorbose-producing) | L-glucitol + NAD → H+ + L-sorbose + NADH | cytoplasm | 1.1.1.14 | RHTO_01629 or RHTO_01970 | -
r_0984: ribulose 5-phosphate 3-epimerase | D-ribulose 5-phosphate ⇌ D-xylulose 5-phosphate | cytoplasm | 5.1.3.1 | RHTO_05984 | -
r_1084: UTP-glucose-1-phosphate uridylyltransferase | D-glucose 1-phosphate + H+ + UTP ⇌ diphosphate + UDP-D-glucose | cytoplasm | 2.7.7.9 | RHTO_06551 | -
t_0008: UDP-glucose:NAD+ 6-oxidoreductase | H2O + 2 NAD + UDP-D-glucose ⇌ UDP-D-glucuronate + 3 H+ + 2 NADH | cytoplasm | 1.1.1.22 | RHTO_00749 | -
r_1093: xylose reductase | D-xylose + H+ + NADPH → NADP(+) + xylitol | cytoplasm | 1.1.1.-, 1.1.1.21 | RHTO_00641 or RHTO_03963 | -
r_1092: xylitol dehydrogenase (D-xyulose-forming) | NAD + xylitol → D-xylulose + H+ + NADH | cytoplasm | 1.1.1.9 | RHTO_01629 or RHTO_01970 | -
r_1094: xylulokinase | ATP + D-xylulose → ADP + D-xylulose 5-phosphate + H+ | cytoplasm | 2.7.1.17 | - | -

Genes: RHTO_00641, RHTO_03963, RHTO_06555, RHTO_01922, RHTO_01930, RHTO_07249, RHTO_07889, RHTO_01629, RHTO_01970, RHTO_03419, RHTO_03406, RHTO_05984, RHTO_06551, RHTO_00749